MNXR160568: Phosphatidyl-CMP:glycerophosphate phosphatidyl transferase

Reaction: CDP diacylglycerol(plasmodium,C16:0,C18:1) (MNXM1092674) + sn-glycerol 3-phosphate (MNXM66) = Phosphatidyl glycerophsophate(plasmodium) (MNXM1093957) + CMP (MNXM1103302)
Not balanced or not checked.

The same reaction in each source database:
- BiGG PGPPT_pf (Phosphatidyl-CMP:glycerophosphate phosphatidyl transferase): CMP C9H12N3O8P + H+ + Phosphatidyl glycerophsophate(plasmodium) = Glycerol 3-phosphate + CDP diacylglycerol(plasmodium,C16:0,C18:1)
